Lipopolysaccharides (part 2 of 14)
Rattus norvegicus, Comparative Toxicogenomics Database, MeSH D008070

- Lipopolysaccharides results in increased phosphorylation of and results in increased activity of AKT1 protein (PMID 18538761)
- MIR17 mRNA affects the reaction [ferulic acid inhibits the reaction [Lipopolysaccharides results in decreased phosphorylation of AKT1 protein]] (PMID 35110471)
- Organoselenium Compounds inhibits the reaction [Lipopolysaccharides results in increased phosphorylation of and results in increased activity of AKT1 protein] (PMID 18538761)
- PTEN protein inhibits the reaction [ferulic acid inhibits the reaction [Lipopolysaccharides results in decreased phosphorylation of AKT1 protein]] (PMID 35110471)
- Simvastatin inhibits the reaction [Lipopolysaccharides results in decreased phosphorylation of AKT1 protein] (PMID 18047562)
- triptolide inhibits the reaction [Lipopolysaccharides results in increased phosphorylation of AKT1 protein] (PMID 21717513)
- wuzi yanzong analog inhibits the reaction [Lipopolysaccharides results in increased phosphorylation of AKT1 protein] (PMID 21893401)
- [ALB protein co-treated with [Lipopolysaccharides co-treated with Galactosamine]] results in increased expression of IL10 protein (PMID 17963606)
- [ALB protein co-treated with [Lipopolysaccharides co-treated with Galactosamine]] results in increased expression of TNF protein (PMID 17963606)
- Lipopolysaccharides inhibits the reaction [HNF1A protein binds to ALB promoter] (PMID 14561216)
- Lipopolysaccharides inhibits the reaction [USP3 protein binds to ALB promoter] (PMID 14561216)
- [Lipopolysaccharides co-treated with Ranitidine] results in increased expression of ALDOA mRNA (PMID 16415329)
- Ranitidine inhibits the reaction [Lipopolysaccharides results in increased expression of AMOTL2 mRNA] (PMID 16415329)
- ANXA1 protein results in decreased susceptibility to Lipopolysaccharides (PMID 16835395)
- APP protein modified form inhibits the reaction [Lipopolysaccharides results in increased activity of CEBPD protein] (PMID 18405661)
- APP protein modified form inhibits the reaction [Lipopolysaccharides results in increased expression of CEBPD protein] (PMID 18405661)
- APP protein modified form promotes the reaction [[IFNG protein co-treated with Lipopolysaccharides] results in increased expression of NOS2 protein] (PMID 15223066)
- Vitamin E inhibits the reaction [APP protein modified form promotes the reaction [[IFNG protein co-treated with Lipopolysaccharides] results in increased expression of NOS2 protein]] (PMID 15223066)
- [Lipopolysaccharides co-treated with Ranitidine] results in increased expression of APS mRNA (PMID 16415329)
- Aminoimidazole Carboxamide analog promotes the reaction [Lipopolysaccharides results in increased expression of ARG1 protein] (PMID 19853624)
- dorsomorphin promotes the reaction [Lipopolysaccharides results in increased expression of ARG1 protein] (PMID 19853624)
- Ranitidine promotes the reaction [Lipopolysaccharides results in increased expression of ARHB mRNA] (PMID 16415329)
- [Lipopolysaccharides co-treated with Ranitidine] results in increased expression of ARHGEF11 mRNA (PMID 16415329)
- baicalin inhibits the reaction [Lipopolysaccharides results in increased phosphorylation of ATF2 protein] (PMID 24312512)
- [Lipopolysaccharides co-treated with Ranitidine] results in increased expression of ATF3 mRNA (PMID 16401727)
- Ranitidine promotes the reaction [Lipopolysaccharides results in increased expression of ATF3 mRNA] (PMID 16415329)
- 4-phenylbutyric acid inhibits the reaction [[Lipopolysaccharides co-treated with Galactosamine] results in increased expression of ATF4 mRNA] (PMID 28844859)
- 4-phenylbutyric acid inhibits the reaction [[Lipopolysaccharides co-treated with Galactosamine] results in increased expression of ATF4 protein] (PMID 28844859)
- [Lipopolysaccharides co-treated with Galactosamine] results in increased expression of ATF4 mRNA (PMID 28844859)
- [Lipopolysaccharides co-treated with Galactosamine] results in increased expression of ATF4 protein (PMID 28844859)
- 3-methyladenine promotes the reaction [Lipopolysaccharides results in increased expression of ATG5 protein] (PMID 37654027)
- 4-phenylbutyric acid inhibits the reaction [Lipopolysaccharides results in increased expression of ATG5 mRNA] (PMID 37654027)
- 4-phenylbutyric acid inhibits the reaction [Lipopolysaccharides results in increased expression of ATG5 protein] (PMID 37654027)
- ATG5 protein affects the reaction [Lipopolysaccharides results in increased cleavage of CASP1 protein] (PMID 37654027)
- ATG5 protein affects the reaction [Lipopolysaccharides results in increased expression of DDIT3 protein] (PMID 37654027)
- ATG5 protein affects the reaction [Lipopolysaccharides results in increased expression of GSDMD protein] (PMID 37654027)
- ATG5 protein affects the reaction [Lipopolysaccharides results in increased expression of NLRP3 protein] (PMID 37654027)
- ATG5 protein affects the reaction [Lipopolysaccharides results in increased secretion of IL18 protein] (PMID 37654027)
- ATG5 protein affects the reaction [Lipopolysaccharides results in increased secretion of IL1B protein] (PMID 37654027)
- Sialic Acids inhibits the reaction [Lipopolysaccharides results in increased cleavage of ATG5 protein] (PMID 24973090)
- Sirolimus promotes the reaction [Lipopolysaccharides results in increased expression of ATG5 protein] (PMID 37654027)
- Heparin inhibits the reaction [[Lipopolysaccharides co-treated with Ranitidine] results in increased expression of ATP1B1 mRNA] (PMID 16401727)
- [Lipopolysaccharides co-treated with Ranitidine] results in increased expression of ATP1B1 mRNA (PMID 16401727)
- Ranitidine inhibits the reaction [Lipopolysaccharides results in decreased expression of ATP1B1 mRNA] (PMID 16415329)
- Pentagastrin inhibits the reaction [Lipopolysaccharides results in increased expression of ATP4A mRNA] (PMID 15024311)
- Pentagastrin inhibits the reaction [Lipopolysaccharides results in increased expression of ATP4B mRNA] (PMID 15024311)
- Diosmin inhibits the reaction [Lipopolysaccharides results in increased expression of BAD protein] (PMID 21477647)
- Honghua extract, Carthamus tinctorius inhibits the reaction [Lipopolysaccharides results in increased expression of and results in decreased phosphorylation of BAD protein] (PMID 31486215)
- [kaempferol inhibits the reaction [Lipopolysaccharides co-treated with TNF protein]] which results in increased expression of BAD protein (PMID 36049518)
- [Lipopolysaccharides co-treated with TNF protein] results in increased expression of BAD protein (PMID 36049518)
- Lipopolysaccharides results in decreased expression of and results in increased phosphorylation of BAD protein (PMID 31486215)
- [MK 2206 inhibits the reaction [Lipopolysaccharides co-treated with TNF protein]] which results in increased expression of BAD protein (PMID 36049518)
- Tigecycline inhibits the reaction [Lipopolysaccharides results in increased expression of BAD protein] (PMID 23200736)
- 2-(4-morpholinyl)-8-phenyl-4H-1-benzopyran-4-one inhibits the reaction [ginsenoside Rg1 inhibits the reaction [Lipopolysaccharides results in increased expression of BAX protein]] (PMID 34859534)
- Apigenin inhibits the reaction [Lipopolysaccharides results in increased expression of BAX protein] (PMID 25557508)
- ethyl 6-(N-(2-chloro-4-fluorophenyl)sulfamoyl)cyclohex-1-ene-1-carboxylate inhibits the reaction [Lipopolysaccharides results in increased expression of BAX protein] (PMID 33677747)
- ferulic acid inhibits the reaction [Lipopolysaccharides results in increased expression of BAX protein] (PMID 35110471)
- [Galactosamine co-treated with Lipopolysaccharides] results in increased expression of BAX mRNA (PMID 21401295)
- ginsenoside Rg1 inhibits the reaction [Lipopolysaccharides results in increased expression of BAX protein] (PMID 34859534)
- Honghua extract, Carthamus tinctorius inhibits the reaction [Lipopolysaccharides results in increased expression of BAX protein] (PMID 31486215)
- MIR17 mRNA affects the reaction [ferulic acid inhibits the reaction [Lipopolysaccharides results in increased expression of BAX protein]] (PMID 35110471)
- PTEN protein inhibits the reaction [ferulic acid inhibits the reaction [Lipopolysaccharides results in increased expression of BAX protein]] (PMID 35110471)
- Sialic Acids inhibits the reaction [Lipopolysaccharides results in increased expression of BAX protein] (PMID 24973090)
- SREBF2 protein affects the reaction [Lipopolysaccharides results in increased expression of BAX protein] (PMID 33677747)
- 2-(4-morpholinyl)-8-phenyl-4H-1-benzopyran-4-one inhibits the reaction [ginsenoside Rg1 inhibits the reaction [Lipopolysaccharides results in decreased expression of BCL2 protein]] (PMID 34859534)
- Apigenin inhibits the reaction [Lipopolysaccharides results in decreased expression of BCL2 protein] (PMID 25557508)
- Bezafibrate inhibits the reaction [Lipopolysaccharides results in increased expression of BCL2 protein] (PMID 12704018)
- Dexmedetomidine inhibits the reaction [Lipopolysaccharides results in decreased expression of BCL2 protein] (PMID 36075570)
- [Diosmin co-treated with Lipopolysaccharides] results in increased expression of BCL2 protein (PMID 21477647)
- ferulic acid inhibits the reaction [Lipopolysaccharides results in decreased expression of BCL2 protein] (PMID 35110471)
- ginsenoside Rg1 inhibits the reaction [Lipopolysaccharides results in decreased expression of BCL2 protein] (PMID 34859534)
- Honghua extract, Carthamus tinctorius inhibits the reaction [Lipopolysaccharides results in decreased expression of BCL2 protein] (PMID 31486215)
- MIR17 mRNA affects the reaction [ferulic acid inhibits the reaction [Lipopolysaccharides results in decreased expression of BCL2 protein]] (PMID 35110471)
- PTEN protein inhibits the reaction [ferulic acid inhibits the reaction [Lipopolysaccharides results in decreased expression of BCL2 protein]] (PMID 35110471)
- semaglutide inhibits the reaction [Lipopolysaccharides results in decreased expression of BCL2 protein] (PMID 36075570)
- Sialic Acids inhibits the reaction [Lipopolysaccharides results in decreased expression of BCL2 protein] (PMID 24973090)
- tetramethylpyrazine inhibits the reaction [Lipopolysaccharides results in increased expression of BCL2 protein] (PMID 21586279)
- Tigecycline inhibits the reaction [Lipopolysaccharides results in decreased expression of BCL2 protein] (PMID 23200736)
- MIR16-2 inhibits the reaction [Lipopolysaccharides results in decreased expression of BCL2L1 protein] (PMID 31777165)
- ethyl 6-(N-(2-chloro-4-fluorophenyl)sulfamoyl)cyclohex-1-ene-1-carboxylate inhibits the reaction [Lipopolysaccharides results in increased expression of BDKRB1 protein] (PMID 29775649)
- Simvastatin promotes the reaction [Lipopolysaccharides results in increased expression of BDNF mRNA] (PMID 18047562)
- 4-phenylbutyric acid inhibits the reaction [Lipopolysaccharides results in increased expression of BECN1 mRNA] (PMID 37654027)
- 4-phenylbutyric acid inhibits the reaction [Lipopolysaccharides results in increased expression of BECN1 protein] (PMID 37654027)
- Sialic Acids inhibits the reaction [Lipopolysaccharides results in increased expression of BECN1 protein] (PMID 24973090)
- ganoderic acid A inhibits the reaction [Lipopolysaccharides results in decreased expression of BGLAP protein] (PMID 39111524)
- Ranitidine promotes the reaction [Lipopolysaccharides results in increased expression of BHLHE40 mRNA] (PMID 16415329)
- [Galactosamine co-treated with Lipopolysaccharides] results in increased expression of BID mRNA (PMID 21401295)
- Honghua extract, Carthamus tinctorius inhibits the reaction [Lipopolysaccharides results in increased expression of BID protein] (PMID 31486215)
- Honghua extract, Carthamus tinctorius inhibits the reaction [Lipopolysaccharides results in increased expression of BID protein alternative form] (PMID 31486215)
- dexamethasone 21-phosphate inhibits the reaction [Lipopolysaccharides results in increased expression of BLK mRNA] (PMID 36996615)
- dexamethasone 21-phosphate inhibits the reaction [Lipopolysaccharides results in increased expression of BLNK protein] (PMID 36996615)
- Ranitidine inhibits the reaction [Lipopolysaccharides results in decreased expression of BMP2 mRNA] (PMID 16415329)
- [Lipopolysaccharides co-treated with Ranitidine] results in increased expression of BNIP3 mRNA (PMID 16401727, 16415329)
- [Lipopolysaccharides co-treated with Ranitidine] results in increased expression of BTG2 mRNA (PMID 16401727)
- Ranitidine promotes the reaction [Lipopolysaccharides results in increased expression of BTG2 mRNA] (PMID 16415329)
- CALCA protein inhibits the reaction [Lipopolysaccharides results in increased expression of CCL2 mRNA] (PMID 21803157)
- CALCA protein inhibits the reaction [Lipopolysaccharides results in increased expression of CCL3 mRNA] (PMID 21803157)
- CALCA protein inhibits the reaction [Lipopolysaccharides results in increased expression of NOS2 protein] (PMID 21803157)
- CALCA protein inhibits the reaction [Lipopolysaccharides results in increased secretion of IL6 protein] (PMID 21803157)
- CALCA protein inhibits the reaction [Lipopolysaccharides results in increased secretion of TNF protein] (PMID 21803157)
- calcitonin gene-related peptide (8-37) inhibits the reaction [CALCA protein inhibits the reaction [Lipopolysaccharides results in increased expression of NOS2 protein]] (PMID 21803157)
- calcitonin gene-related peptide (8-37) inhibits the reaction [CALCA protein inhibits the reaction [Lipopolysaccharides results in increased secretion of IL6 protein]] (PMID 21803157)
- calcitonin gene-related peptide (8-37) inhibits the reaction [CALCA protein inhibits the reaction [Lipopolysaccharides results in increased secretion of TNF protein]] (PMID 21803157)
- 3-methyladenine promotes the reaction [Lipopolysaccharides results in increased cleavage of CASP1 protein] (PMID 37654027)
- 3-methyladenine promotes the reaction [[Zearalenone co-treated with Lipopolysaccharides] results in increased expression of CASP1 protein modified form] (PMID 31586597)
- 4-phenylbutyric acid inhibits the reaction [Lipopolysaccharides results in increased activity of CASP1 protein] (PMID 37654027)
- [Arsenic Trioxide co-treated with Lipopolysaccharides] results in increased cleavage of CASP1 protein (PMID 30660605)
- butaprost inhibits the reaction [Lipopolysaccharides results in decreased degradation of CASP1 protein] (PMID 25715797)
- DDIT3 protein affects the reaction [Lipopolysaccharides results in increased activity of CASP1 protein] (PMID 37654027)
- FBXO3 protein inhibits the reaction [MIR219A1 mRNA inhibits the reaction [[Lipopolysaccharides co-treated with Adenosine Triphosphate] results in increased expression of CASP1 protein]] (PMID 35962723)
- FBXO3 protein promotes the reaction [[Lipopolysaccharides co-treated with Adenosine Triphosphate] results in increased expression of CASP1 protein] (PMID 35962723)
- Lenalidomide inhibits the reaction [[Arsenic Trioxide co-treated with Lipopolysaccharides] results in increased cleavage of CASP1 protein] (PMID 30660605)
- [Lipopolysaccharides co-treated with Adenosine Triphosphate] results in increased expression of CASP1 protein (PMID 35962723)
- MIR219A1 mRNA inhibits the reaction [[Lipopolysaccharides co-treated with Adenosine Triphosphate] results in increased expression of CASP1 protein] (PMID 35962723)
- N-(1,2,3,5,6,7-hexahydro-S-indacen-4-ylcarbamoyl)-4-(2-hydroxy-2-propanyl)-2-furansulfonamide inhibits the reaction [[Arsenic Trioxide co-treated with Lipopolysaccharides] results in increased cleavage of CASP1 protein] (PMID 30660605)
- N-(1,2,3,5,6,7-hexahydro-S-indacen-4-ylcarbamoyl)-4-(2-hydroxy-2-propanyl)-2-furansulfonamide inhibits the reaction [[Zearalenone co-treated with Lipopolysaccharides] results in increased expression of CASP1 protein modified form] (PMID 31586597)
- NLRP3 protein promotes the reaction [[Zearalenone co-treated with Lipopolysaccharides] results in increased expression of CASP1 protein modified form] (PMID 31586597)
- Sialic Acids inhibits the reaction [Lipopolysaccharides results in increased expression of CASP1 protein] (PMID 24973090)
- Sirolimus inhibits the reaction [Lipopolysaccharides results in increased cleavage of CASP1 protein] (PMID 37654027)
- Sirolimus inhibits the reaction [[Zearalenone co-treated with Lipopolysaccharides] results in increased expression of CASP1 protein modified form] (PMID 31586597)
- [sodium arsenite co-treated with Lipopolysaccharides] results in increased cleavage of CASP1 protein (PMID 35963424)
- Taurine inhibits the reaction [[Arsenic Trioxide co-treated with Lipopolysaccharides] results in increased cleavage of CASP1 protein] (PMID 30660605)
- [Zearalenone co-treated with Lipopolysaccharides] results in increased expression of CASP1 protein (PMID 31586597)
- [Zearalenone co-treated with Lipopolysaccharides] results in increased expression of CASP1 protein modified form (PMID 31586597)
- 17-(dimethylaminoethylamino)-17-demethoxygeldanamycin inhibits the reaction [Lipopolysaccharides results in increased activity of CASP3 protein] (PMID 27224288)
- 2-(4-morpholinyl)-8-phenyl-4H-1-benzopyran-4-one inhibits the reaction [ginsenoside Rg1 inhibits the reaction [Lipopolysaccharides results in increased cleavage of CASP3 protein]] (PMID 34859534)
- Acetylcysteine inhibits the reaction [Lipopolysaccharides results in increased cleavage of CASP3 protein] (PMID 39031462)
- Apigenin inhibits the reaction [Lipopolysaccharides results in increased cleavage of CASP3 protein] (PMID 25557508)
- benzyloxycarbonyl-isoleucyl-glutamyl-threonyl-aspartic acid fluoromethyl ketone inhibits the reaction [Lipopolysaccharides results in increased cleavage of CASP3 protein] (PMID 39031462)
- Dexmedetomidine inhibits the reaction [Lipopolysaccharides results in increased cleavage of CASP3 protein] (PMID 36075570)
- Diosmin inhibits the reaction [Lipopolysaccharides results in increased activity of CASP3 protein] (PMID 21477647)
- ferulic acid inhibits the reaction [Lipopolysaccharides results in increased cleavage of CASP3 protein] (PMID 35110471)
- [Galactosamine co-treated with Lipopolysaccharides] results in increased expression of CASP3 mRNA (PMID 21401295)
- ginsenoside Rg1 inhibits the reaction [Lipopolysaccharides results in increased cleavage of CASP3 protein] (PMID 34859534)
- HBEGF protein inhibits the reaction [Lipopolysaccharides results in increased activity of CASP3 protein] (PMID 16567187)
- Honghua extract, Carthamus tinctorius inhibits the reaction [Lipopolysaccharides results in increased cleavage of CASP3 protein] (PMID 31486215)
- IGF1R protein affects the reaction [Honghua extract, Carthamus tinctorius inhibits the reaction [Lipopolysaccharides results in increased cleavage of CASP3 protein]] (PMID 31486215)
- Lipopolysaccharides results in increased activity of and results in increased cleavage of CASP3 protein (PMID 22685622)
- Lipopolysaccharides results in increased expression of and results in increased activity of CASP3 protein (PMID 28070109)
- MIR16-2 inhibits the reaction [Lipopolysaccharides results in increased cleavage of CASP3 protein] (PMID 31777165)
- MIR17 mRNA affects the reaction [ferulic acid inhibits the reaction [Lipopolysaccharides results in increased cleavage of CASP3 protein]] (PMID 35110471)
- notoginsenoside R1 inhibits the reaction [Lipopolysaccharides results in increased activity of CASP3 protein] (PMID 25738436)
- pepstatin inhibits the reaction [Lipopolysaccharides results in increased cleavage of CASP3 protein] (PMID 39031462)
- pifithrin inhibits the reaction [Lipopolysaccharides results in increased cleavage of CASP3 protein] (PMID 12665479)
- Protein Kinase Inhibitors inhibits the reaction [Lipopolysaccharides results in increased expression of CASP3 protein] (PMID 28070109)
- PTEN protein inhibits the reaction [ferulic acid inhibits the reaction [Lipopolysaccharides results in increased cleavage of CASP3 protein]] (PMID 35110471)
- pyrrolidine dithiocarbamic acid inhibits the reaction [Lipopolysaccharides results in increased expression of CASP3 protein] (PMID 28070109)
- Quercetin inhibits the reaction [17-(dimethylaminoethylamino)-17-demethoxygeldanamycin inhibits the reaction [Lipopolysaccharides results in increased activity of CASP3 protein]] (PMID 27224288)
- Quercetin inhibits the reaction [Lipopolysaccharides results in increased activity of and results in increased cleavage of CASP3 protein] (PMID 22685622)
- semaglutide inhibits the reaction [Lipopolysaccharides results in increased cleavage of CASP3 protein] (PMID 36075570)
- Tigecycline inhibits the reaction [Lipopolysaccharides results in increased activity of CASP3 protein] (PMID 23200736)
- TNF protein affects the reaction [Lipopolysaccharides results in increased activity of CASP3 protein] (PMID 24803807)
- tyrphostin AG 1024 inhibits the reaction [Honghua extract, Carthamus tinctorius inhibits the reaction [Lipopolysaccharides results in increased cleavage of CASP3 protein]] (PMID 31486215)
- Acetylcysteine inhibits the reaction [Lipopolysaccharides results in increased cleavage of CASP8 protein] (PMID 39031462)
- Honghua extract, Carthamus tinctorius inhibits the reaction [Lipopolysaccharides results in increased cleavage of CASP8 protein] (PMID 31486215)
- IGF1R protein affects the reaction [Honghua extract, Carthamus tinctorius inhibits the reaction [Lipopolysaccharides results in increased cleavage of CASP8 protein]] (PMID 31486215)
- pepstatin inhibits the reaction [Lipopolysaccharides results in increased cleavage of CASP8 protein] (PMID 39031462)
- 2-(4-morpholinyl)-8-phenyl-4H-1-benzopyran-4-one inhibits the reaction [ginsenoside Rg1 inhibits the reaction [Lipopolysaccharides results in increased cleavage of CASP9 protein]] (PMID 34859534)
- Apigenin inhibits the reaction [Lipopolysaccharides results in increased cleavage of CASP9 protein] (PMID 25557508)
- ginsenoside Rg1 inhibits the reaction [Lipopolysaccharides results in increased cleavage of CASP9 protein] (PMID 34859534)
- Honghua extract, Carthamus tinctorius inhibits the reaction [Lipopolysaccharides results in increased cleavage of CASP9 protein] (PMID 31486215)
- IGF1R protein affects the reaction [Honghua extract, Carthamus tinctorius inhibits the reaction [Lipopolysaccharides results in increased cleavage of CASP9 protein]] (PMID 31486215)
- [kaempferol inhibits the reaction [Lipopolysaccharides co-treated with TNF protein]] which results in increased expression of CASP9 protein (PMID 36049518)
- [Lipopolysaccharides co-treated with TNF protein] results in increased expression of CASP9 protein (PMID 36049518)
- MIR16-2 inhibits the reaction [Lipopolysaccharides results in increased cleavage of CASP9 protein] (PMID 31777165)
- [MK 2206 inhibits the reaction [Lipopolysaccharides co-treated with TNF protein]] which results in increased expression of CASP9 protein (PMID 36049518)
- tyrphostin AG 1024 inhibits the reaction [Honghua extract, Carthamus tinctorius inhibits the reaction [Lipopolysaccharides results in increased cleavage of CASP9 protein]] (PMID 31486215)
- CAT protein inhibits the reaction [Lipopolysaccharides results in increased expression of NOS2 mRNA] (PMID 15612528)
- CAT protein inhibits the reaction [Lipopolysaccharides results in increased expression of SOD2 mRNA] (PMID 15612528)
- Curcumin inhibits the reaction [[Lipopolysaccharides co-treated with Tobacco Smoke Pollution] results in decreased activity of CAT protein] (PMID 28951138)
- Dexamethasone inhibits the reaction [Lipopolysaccharides results in decreased expression of CAT protein] (PMID 26360969)
- gossypin inhibits the reaction [Lipopolysaccharides results in decreased expression of CAT protein] (PMID 37148149)
- [Lipopolysaccharides co-treated with Tobacco Smoke Pollution] results in decreased activity of CAT protein (PMID 28951138)
- Riboflavin inhibits the reaction [Lipopolysaccharides results in decreased expression of CAT protein] (PMID 26360969)
- Streptozocin inhibits the reaction [Lipopolysaccharides results in increased expression of CAT protein] (PMID 9522273)
- Thioctic Acid inhibits the reaction [Lipopolysaccharides results in decreased activity of CAT protein] (PMID 19699728)
- 4-amino-5-(4-methylphenyl)-7-(tert-butyl)pyrazolo(3,4-d)pyrimidine inhibits the reaction [Lipopolysaccharides results in increased phosphorylation of CAV1 protein] (PMID 26357463)
- AG 1879 inhibits the reaction [Lipopolysaccharides results in increased expression of CAV1 protein modified form] (PMID 26357463)
- AG 1879 inhibits the reaction [Lipopolysaccharides results in increased phosphorylation of CAV1 protein] (PMID 26357463)
- Lipopolysaccharides results in increased phosphorylation of and affects the localization of CAV1 protein (PMID 26357463)
- methyl-beta-cyclodextrin inhibits the reaction [Lipopolysaccharides results in increased expression of CAV1 protein modified form] (PMID 26357463)
- Quercetin inhibits the reaction [Lipopolysaccharides results in increased phosphorylation of CAV1 protein] (PMID 26357463)
- saracatinib inhibits the reaction [Lipopolysaccharides results in increased phosphorylation of CAV1 protein] (PMID 26357463)
- 1,2-bis(2-aminophenoxy)ethane N,N,N',N'-tetraacetic acid acetoxymethyl ester inhibits the reaction [Lipopolysaccharides results in increased expression of CCL2 mRNA] (PMID 11340305)
- [2,4,5,2',4',5'-hexachlorobiphenyl co-treated with PCB 180] inhibits the reaction [Lipopolysaccharides results in increased secretion of CCL2 protein] (PMID 26141388)
- [2,4,5,2',5'-pentachlorobiphenyl co-treated with 2,4,5,2',4',5'-hexachlorobiphenyl co-treated with PCB 180] inhibits the reaction [Lipopolysaccharides results in increased secretion of CCL2 protein] (PMID 26141388)
- [2,4,5,2',5'-pentachlorobiphenyl co-treated with 2,4,5,2',4',5'-hexachlorobiphenyl] inhibits the reaction [Lipopolysaccharides results in increased secretion of CCL2 protein] (PMID 26141388)
- [2,4,5,2',5'-pentachlorobiphenyl co-treated with PCB 180] inhibits the reaction [Lipopolysaccharides results in increased secretion of CCL2 protein] (PMID 26141388)
- alpha-Tocopherol inhibits the reaction [Lipopolysaccharides results in increased expression of CCL2 mRNA] (PMID 24333275)
- Amiloride inhibits the reaction [Lipopolysaccharides results in increased expression of CCL2 protein] (PMID 11340305)
- Deferiprone inhibits the reaction [[Lipopolysaccharides co-treated with Fructose co-treated with Copper deficiency] results in increased expression of CCL2 protein] (PMID 25813056)
- Deferoxamine inhibits the reaction [[Lipopolysaccharides co-treated with Fructose co-treated with Copper deficiency] results in increased expression of CCL2 protein] (PMID 25813056)
- Dipyridamole inhibits the reaction [Lipopolysaccharides results in increased expression of CCL2 protein] (PMID 20940016)
- [Lipopolysaccharides co-treated with Fructose co-treated with Copper deficiency] results in increased expression of CCL2 protein (PMID 25813056)
- Sodium deficiency inhibits the reaction [Lipopolysaccharides results in increased expression of CCL2 protein] (PMID 11340305)
- tin protoporphyrin IX inhibits the reaction [Dipyridamole inhibits the reaction [Lipopolysaccharides results in increased expression of CCL2 protein]] (PMID 20940016)
- Titanium promotes the reaction [Lipopolysaccharides results in increased expression of CCL2 mRNA] (PMID 25446332)
- Titanium promotes the reaction [Lipopolysaccharides results in increased expression of CCL2 protein] (PMID 25446332)
- cannabigerol inhibits the reaction [Lipopolysaccharides results in increased secretion of CCL3 protein] (PMID 22971837)
- VCE-003 inhibits the reaction [Lipopolysaccharides results in increased secretion of CCL3 protein] (PMID 22971837)
- Lipopolysaccharides inhibits the reaction [Rutin results in decreased expression of CCL5 mRNA] (PMID 28693884)
- Ranitidine promotes the reaction [Lipopolysaccharides results in increased expression of CCNL1 mRNA] (PMID 16415329)
- CD14 protein affects the reaction [Lipopolysaccharides results in increased secretion of Nitric Oxide] (PMID 16651628)
- CD14 protein promotes the reaction [Lipopolysaccharides results in increased expression of and results in increased secretion of NOS2 protein] (PMID 12133974)
